EC 2.1.1.141, jasmonate O-methyltransferase (SABIO-RK enzyme)
Other names: S-adenosyl-L-methionine:jasmonate O-methyltransferase; jasmonic acid carboxyl methyltransferase
Class: Transferases > Transferring one-carbon groups > Methyltransferases

Reactions measured:
- S-Adenosyl-L-methionine + (-)-Jasmonic acid <-> S-Adenosyl-L-homocysteine + Methyl jasmonate